Pathway: L-threonine biosynthesis
Organism: Bacillus subtilis (strain 168)

Class: Amino-acid biosynthesis

Sub-pathway: L-threonine from L-aspartate
Step 1 of 5: Aspartokinase 1, gene dapG (BSU16760), UniProt Q04795, EC 2.7.2.4
  L-aspartate + ATP = 4-phospho-L-aspartate + ADP [RHEA:23776]
  Regulation: Diaminopimelate-sensitive.
Step 1 of 5: Aspartokinase 2, gene lysC (BSU28470), UniProt P08495, EC 2.7.2.4
  L-aspartate + ATP = 4-phospho-L-aspartate + ADP [RHEA:23776] PMID:15033471
  Regulation: Lysine-sensitive. Regulated by degradation in response to starvation of cells for various nutrients. Ammonium starvation induced the fastest aspartokinase II decline, followed by amino acid starvation and glucose limitation.
Step 1 of 5: Aspartokinase 3, gene yclM (BSU03790), UniProt P94417, EC 2.7.2.4
  L-aspartate + ATP = 4-phospho-L-aspartate + ADP [RHEA:23776] PMID:11471740
  Function: Catalyzes the phosphorylation of the beta-carboxyl group of aspartic acid with ATP to yield 4-phospho-L-aspartate, which is involved in the branched biosynthetic pathway leading to the biosynthesis of amino acids threonine, isoleucine and methionine.
Step 2 of 5: Aspartate-semialdehyde dehydrogenase, gene asd (BSU16750), UniProt Q04797, EC 1.2.1.11
  L-aspartate 4-semialdehyde + phosphate + NADP(+) = 4-phospho-L-aspartate + NADPH + H(+) [RHEA:24284]
  Function: Catalyzes the NADPH-dependent formation of L-aspartate-semialdehyde (L-ASA) by the reductive dephosphorylation of L-aspartyl-4-phosphate.
  Evidence for the pathway: by sequence model
Step 3 of 5: Homoserine dehydrogenase, gene hom (BSU32260), UniProt P19582, EC 1.1.1.3
  L-aspartate 4-semialdehyde + NADPH + H(+) => L-homoserine + NADP(+) [RHEA:15761] PMID:33046675
  Cofactors: a metal cation
  Regulation: Feedback inhibition by threonine (PubMed:3139660). Activated by sodium ions (PubMed:33046675).
  Location: Cytoplasm. Secreted
  Function: Catalyzes the conversion of L-aspartate-beta-semialdehyde (L-Asa) to L-homoserine (L-Hse), the third step in the biosynthesis of threonine and methionine from aspartate (PubMed:33046675). Utilizes NADPH but not NADH as coenzyme (PubMed:33046675).
  Evidence for the pathway: by similarity
Step 4 of 5: Homoserine kinase, gene thrB (BSU32240), UniProt P04948, EC 2.7.1.39
  L-homoserine + ATP = O-phospho-L-homoserine + ADP + H(+) [RHEA:13985]
  Location: Cytoplasm
  Function: Catalyzes the ATP-dependent phosphorylation of L-homoserine to L-homoserine phosphate.
Step 5 of 5: Threonine synthase, gene thrC (BSU32250), UniProt P04990, EC 4.2.3.1
  O-phospho-L-homoserine + H2O = L-threonine + phosphate [RHEA:10840]
  Cofactors: pyridoxal 5'-phosphate
  Function: Catalyzes the gamma-elimination of phosphate from L-phosphohomoserine and the beta-addition of water to produce L-threonine.
